Ceramide (d20:1(4E))

SwissLipids class SLM:000389787.
Abbreviation: Cer(d20:1(4E))
Synonyms: N-acyleicosasphing-4-enine
Parent class: Ceramide
Formula: C21H40NO3R
SMILES: CCCCCCCCCCCCCCC\C=C\[C@@H](O)[C@H](CO)NC([*])=O
ChEBI: CHEBI:71986
Lipid structures in the class: 85
PMIDs: 11937514, 12633877

2 [ferrocytochrome b5] + 1 Ceramide (d20:0) + 2 H+ + 1 O2 => 2 [ferricytochrome b5] + 1 Ceramide (d20:1(4E)) + 2 H2O (RHEA:55801), catalysed by dsd1 (Schizosaccharomyces pombe 972h-), ifc (Drosophila melanogaster)
Proteins acting on it or on its members in Schizosaccharomyces pombe (strain 972 / ATCC 24843) (Fission yeast): dsd1 (Sphingolipid delta(4)-desaturase)
Proteins acting on it or on its members in Drosophila melanogaster (Fruit fly): ifc (Sphingolipid delta(4)-desaturase DES1)